Lipid synthesis in adipocyte differentiation and functions
Uncoupling Lipid Synthesis from Adipocyte Development. Qianfen Wan, et al. Biomedicines. 2023 Apr;11(4). PMC10135928, F7

Lipid synthesis in adipocyte differentiation and functions. (A): The differentiation of mesenchymal stem cells (MSCs) into adipocytes begins with the first stage of fate determination, in which the cell commits to an adipocyte fate. Subsequently, the early stage of differentiation is accompanied by morphological and functional alterations and requires a basal level of lipogenesis. Lipid synthesis is required for the hypertrophic growth of adipocytes and adipocyte functions but is dispensable in the maintenance of adipocyte identity. (B): The lipid synthesis pathway and adipocyte functions. Abbreviations: ACC1/2, acetyl CoA carboxylase1/2; AT, Adipose tissue; C/EBPα, CCAAT/enhancer binding protein α; C/EBPβ, CCAAT/enhancer binding protein β; CD36, a cluster of differentiation 36; Adispin, complement factor D; DGAT1/2, diglyceride acyltransferase 1/2; LCFA, Long-chain fatty acid; FASN, fatty acid synthase; GLUT1/4, glucose transporter type 1/4; IL-6, interleukin 6; PPARγ, peroxisome proliferator-activated receptor γ; TG, triglyceride; TCA, tricarboxylic acid cycle; TNF-α, tumor necrosis factor-α.

Candidate Homo sapiens genes, from OCR of the figure and alias matching: MSC, EBP, FASN, TG, DGAT1, DGAT2, CD36
